EC 2.4.2.7: adenine phosphoribosyltransferase (part 2 of 2)

Reaction catalysed:
- AMP + diphosphate = 5-phospho-alpha-D-ribose 1-diphosphate + adenine
Other names: AMP diphosphorylase; AMP pyrophosphorylase; APRT; transphosphoribosidase
Comments:
- 5-Amino-4-imidazolecarboxamide can replace adenine.
Class: Transferases (EC 2.-.-.-) > Glycosyltransferases (EC 2.4.-.-) > Pentosyltransferases (EC 2.4.2.-)
Rhea reactions: AMP + diphosphate = 5-phospho-alpha-D-ribose 1-diphosphate + adenine (RHEA:16609)
Cofactors recorded on its proteins: Mg(2+) (7)
Pathways recorded on its proteins:
- Purine metabolism; AMP biosynthesis via salvage pathway; AMP from adenine (644)

- Marinomonas sp. (strain MWYL1): apt (A6VXH5)
- Mastomys natalensis (African soft-furred rat) (Praomys natalensis): APRT (Q64427)
- Mesomycoplasma hyopneumoniae (strain 232) (Mycoplasma hyopneumoniae): apt (Q601D6)
- Mesomycoplasma hyopneumoniae (strain 7448) (Mycoplasma hyopneumoniae): apt (Q4A8Q0)
- Mesomycoplasma hyopneumoniae (strain J / ATCC 25934 / NCTC 10110) (Mycoplasma hyopneumoniae): apt (Q4AAL9)
- Mesoplasma florum (strain ATCC 33453 / NBRC 100688 / NCTC 11704 / L1) (Acholeplasma florum): apt (Q6F1J0)
- Mesorhizobium japonicum (strain LMG 29417 / CECT 9101 / MAFF 303099) (Mesorhizobium loti (strain MAFF 303099)): apt (Q98HV0)
- Methanococcus maripaludis (strain C5 / ATCC BAA-1333): apt1 (A4FYD7)
- Methanococcus maripaludis (strain C7 / ATCC BAA-1331): apt2 (A6VJW6)
- Methanococcus maripaludis (strain DSM 14266 / JCM 13030 / NBRC 101832 / S2 / LL): apt2 (Q6LZG8)
- Methanococcus vannielii (strain ATCC 35089 / DSM 1224 / JCM 13029 / OCM 148 / SB): apt2 (A6USF2)
- Methylacidiphilum infernorum (isolate V4) (Methylokorus infernorum (strain V4)): apt (B3DXQ2)
- Methylibium petroleiphilum (strain ATCC BAA-1232 / LMG 22953 / PM1): apt (A2SMH6)
- Methylobacillus flagellatus (strain ATCC 51484 / DSM 6875 / VKM B-1610 / KT): apt (Q1GYN9)
- Methylobacterium nodulans (strain LMG 21967 / CNCM I-2342 / ORS 2060): apt (B8ILP3)
- Methylobacterium radiotolerans (strain ATCC 27329 / DSM 1819 / JCM 2831 / NBRC 15690 / NCIMB 10815 / 0-1): apt (B1LUP7)
- Methylobacterium sp. (strain 4-46): apt (B0UKF2)
- Methylococcus capsulatus (strain ATCC 33009 / NCIMB 11132 / Bath): apt (Q60AN2)
- Methylorubrum extorquens (strain CM4 / NCIMB 13688) (Methylobacterium extorquens): apt (B7KY35)
- Methylorubrum extorquens (strain PA1) (Methylobacterium extorquens): apt (A9W0A8)
- Methylorubrum populi (strain ATCC BAA-705 / NCIMB 13946 / BJ001) (Methylobacterium populi): apt (B1ZKA1)
- Microcystis aeruginosa (strain NIES-843 / IAM M-2473): apt (B0JR14)
- Mus musculus (Mouse): Aprt (P08030)
- Mus pahari (Indochinese shrew-like mouse) (Coelomys pahari): Aprt (P47956)
- Mus spicilegus (Mound-building mouse): Aprt (P47957)
- Mycobacterium avium (strain 104): apt (A0QIA9)
- Mycobacterium bovis (strain ATCC BAA-935 / AF2122/97): apt (P59959)
- Mycobacterium bovis (strain BCG / Pasteur 1173P2): apt (A1KLT2)
- Mycobacterium marinum (strain ATCC BAA-535 / M): apt (B2HN75)
- Mycobacterium sp. (strain JLS): apt (A3PYX7)
- Mycobacterium sp. (strain KMS): apt (A1UFB6)
- Mycobacterium sp. (strain MCS): apt (Q1B9P7)
- Mycobacterium tuberculosis (strain ATCC 25177 / H37Ra): apt (A5U5T4)
- Mycobacterium tuberculosis (strain ATCC 25618 / H37Rv): apt (P9WQ07)
- Mycobacterium tuberculosis (strain CDC 1551 / Oshkosh): apt (P9WQ06)
- Mycobacterium ulcerans (strain Agy99): apt (A0PPE4)
- Mycobacteroides abscessus (strain ATCC 19977 / DSM 44196 / CCUG 20993 / CIP 104536 / JCM 13569 / NCTC 13031 / TMC 1543 / L948) (Mycobacterium abscessus): apt (B1MCI5)
- Mycolicibacterium gilvum (strain PYR-GCK) (Mycobacterium gilvum (strain PYR-GCK)): apt (A4TBR2)
- Mycolicibacterium paratuberculosis (strain ATCC BAA-968 / K-10) (Mycobacterium paratuberculosis): apt (Q741P3)
- Mycolicibacterium smegmatis (strain ATCC 700084 / mc(2)155) (Mycobacterium smegmatis): apt (A0QWJ5)
- Mycolicibacterium vanbaalenii (strain DSM 7251 / JCM 13017 / BCRC 16820 / KCTC 9966 / NRRL B-24157 / PYR-1) (Mycobacterium vanbaalenii): apt (A1T894)
- Mycoplasma capricolum subsp. capricolum (strain California kid / ATCC 27343 / NCTC 10154): apt (Q2SRZ3)
- Mycoplasma mobile (strain ATCC 43663 / 163K / NCTC 11711) (Mesomycoplasma mobile): apt (Q6KI92)
- Mycoplasma mycoides subsp. mycoides SC (strain CCUG 32753 / NCTC 10114 / PG1): apt (Q6MTD4)
- Mycoplasmoides gallisepticum (strain R(low / passage 15 / clone 2)) (Mycoplasma gallisepticum): apt (Q7NBS4)
- Mycoplasmoides genitalium (strain ATCC 33530 / DSM 19775 / NCTC 10195 / G37) (Mycoplasma genitalium): apt (P47518)
- Mycoplasmoides pneumoniae (strain ATCC 29342 / M129 / Subtype 1) (Mycoplasma pneumoniae): apt (P75388)
- Mycoplasmopsis agalactiae (strain NCTC 10123 / CIP 59.7 / PG2) (Mycoplasma agalactiae): apt (A5IZD7)
- Mycoplasmopsis fermentans (strain ATCC 19989 / NBRC 14854 / NCTC 10117 / PG18) (Mycoplasma fermentans): apt (Q9RFQ2)
- Mycoplasmopsis pulmonis (strain UAB CTIP) (Mycoplasma pulmonis): apt (Q98QN9)
- Mycoplasmopsis synoviae (strain 53) (Mycoplasma synoviae): apt (Q4A577)
- Myxococcus xanthus (strain DK1622): apt (Q1D1H1)
- Natranaerobius thermophilus (strain ATCC BAA-1301 / DSM 18059 / JW/NM-WN-LF): apt (B2A0H0)
- Neisseria gonorrhoeae (strain ATCC 700825 / FA 1090): apt (Q5F774)
- Neisseria meningitidis serogroup A / serotype 4A (strain DSM 15465 / Z2491): apt (Q9JT95)
- Neisseria meningitidis serogroup B (strain ATCC BAA-335 / MC58): apt (Q9JYB4)
- Neisseria meningitidis serogroup C (strain 053442): apt (A9M1N3)
- Neisseria meningitidis serogroup C / serotype 2a (strain ATCC 700532 / DSM 15464 / FAM18): apt (A1KV71)
- Neorhizobium galegae (Rhizobium galegae): apt (Q9RQF8)
- Nitratiruptor sp. (strain SB155-2): apt (A6Q2W2)
- Nitrobacter hamburgensis (strain DSM 10229 / NCIMB 13809 / X14): apt (Q1QIH5)
- Nitrobacter winogradskyi (strain ATCC 25391 / DSM 10237 / CIP 104748 / NCIMB 11846 / Nb-255): apt (Q3SPC5)
- Nitrosococcus oceani (strain ATCC 19707 / BCRC 17464 / JCM 30415 / NCIMB 11848 / C-107): apt (Q3JEP4)
- Nitrosomonas europaea (strain ATCC 19718 / CIP 103999 / KCTC 2705 / NBRC 14298): apt (Q82XS2)
- Nitrosomonas eutropha (strain DSM 101675 / C91 / Nm57): apt (Q0AJC5)
- Nitrosopumilus maritimus (strain SCM1): apt (A9A3N4)
- Nitrosospira multiformis (strain ATCC 25196 / NCIMB 11849 / C 71): apt (Q2YAI3)
- Nocardia farcinica (strain IFM 10152): apt (Q5YTF5)
- Nocardioides sp. (strain ATCC BAA-499 / JS614): apt (A1SJB1)
- Nostoc punctiforme (strain ATCC 29133 / PCC 73102): apt (B2IU50)
- Nostoc sp. (strain PCC 7120 / SAG 25.82 / UTEX 2576): apt (Q8YNI3)
- Novosphingobium aromaticivorans (strain ATCC 700278 / DSM 12444 / CCUG 56034 / CIP 105152 / NBRC 16084 / F199): apt (Q2GAK1)
- Oceanobacillus iheyensis (strain DSM 14371 / CIP 107618 / JCM 11309 / KCTC 3954 / HTE831): apt (Q8EPR5)
- Oenococcus oeni (strain ATCC BAA-331 / PSU-1): apt (Q04F01)
- Paraburkholderia phymatum (strain DSM 17167 / CIP 108236 / LMG 21445 / STM815) (Burkholderia phymatum): apt (B2JCQ7)
- Paraburkholderia phytofirmans (strain DSM 17436 / LMG 22146 / PsJN) (Burkholderia phytofirmans): apt (B2SXI3)
- Paraburkholderia xenovorans (strain LB400): apt (Q145V4)
- Paracidovorax citrulli (strain AAC00-1) (Acidovorax citrulli): apt (A1TWI0)
- Paracoccus denitrificans (strain Pd 1222): apt (A1B843)
- Parafrankia sp. (strain EAN1pec): apt (A8KZE2)
- Paramagnetospirillum magneticum (strain ATCC 700264 / AMB-1) (Magnetospirillum magneticum): apt (Q2W3C2)
- Parasynechococcus marenigrum (strain WH8102): apt (Q7TTW1)
- Parvibaculum lavamentivorans (strain DS-1 / DSM 13023 / NCIMB 13966): apt (A7HVC7)
- Pasteurella multocida (strain Pm70): apt (P57841)
- Pectobacterium atrosepticum (strain SCRI 1043 / ATCC BAA-672) (Erwinia carotovora subsp. atroseptica): apt (Q6D800)
- Pectobacterium carotovorum subsp. carotovorum (strain PC1): apt (C6DB82)
- Pediococcus pentosaceus (strain ATCC 25745 / CCUG 21536 / LMG 10740 / 183-1w): apt (Q03F39)
- Pelagibacter ubique (strain HTCC1062): apt (Q4FLB9)
- Pelobacter propionicus (strain DSM 2379 / NBRC 103807 / OttBd1): apt (A1ASM0)
- Pelodictyon phaeoclathratiforme (strain DSM 5477 / BU-1): apt (B4SCV2)
- Pelotomaculum thermopropionicum (strain DSM 13744 / JCM 10971 / SI): apt (A5D3H8)
- Petrotoga mobilis (strain DSM 10674 / SJ95): apt (A9BG28)
- Phocaeicola vulgatus (strain ATCC 8482 / DSM 1447 / JCM 5826 / CCUG 4940 / NBRC 14291 / NCTC 11154) (Bacteroides vulgatus): apt (A6KZN9)
- Photobacterium profundum (strain SS9): apt (Q6LTE9)
- Photorhabdus laumondii subsp. laumondii (strain DSM 15139 / CIP 105565 / TT01) (Photorhabdus luminescens subsp. laumondii): apt (Q7N0N9)
- Picosynechococcus sp. (strain ATCC 27264 / PCC 7002 / PR-6) (Agmenellum quadruplicatum): apt (B1XL39)
- Polynucleobacter asymbioticus (strain DSM 18221 / CIP 109841 / QLW-P1DMWA-1) (Polynucleobacter necessarius subsp. asymbioticus): apt (A4SX83)
- Polynucleobacter necessarius subsp. necessarius (strain STIR1): apt (B1XUX7)
- Prochlorococcus marinus (strain AS9601): apt (A2BRV3)
- Prochlorococcus marinus (strain MIT 9211): apt (A9BC43)
- Prochlorococcus marinus (strain MIT 9215): apt (A8G657)
- Prochlorococcus marinus (strain MIT 9301): apt (A3PE89)
- Prochlorococcus marinus (strain MIT 9303): apt (A2C9I6)
- Prochlorococcus marinus (strain MIT 9312): apt (Q31AA3)
- Prochlorococcus marinus (strain MIT 9313): apt (Q7V7D8)
- Prochlorococcus marinus (strain MIT 9515): apt (A2BXB1)
- Prochlorococcus marinus (strain NATL1A): apt (A2C2A5)
- Prochlorococcus marinus (strain NATL2A): apt (Q46KW1)
- Prochlorococcus marinus (strain SARG / CCMP1375 / SS120): apt (Q7VAL5)
- Prochlorococcus marinus subsp. pastoris (strain CCMP1986 / NIES-2087 / MED4): apt (Q7V0X5)
- Prosthecochloris aestuarii (strain DSM 271 / SK 413): apt (B4S410)
- Proteus mirabilis (strain HI4320): apt (B4EU76)
- Pseudoalteromonas atlantica (strain T6c / ATCC BAA-1087): apt (Q15RT2)
- Pseudoalteromonas translucida (strain TAC 125): apt (Q3IKN5)
- Pseudomonas aeruginosa (strain ATCC 15692 / DSM 22644 / CIP 104116 / JCM 14847 / LMG 12228 / 1C / PRS 101 / PAO1): apt (Q04633)
- Pseudomonas aeruginosa (strain LESB58): apt (B7UVH9)
- Pseudomonas aeruginosa (strain UCBPP-PA14): apt (Q02K26)
- Pseudomonas entomophila (strain DSM 28517 / CCUG 61470 / CECT 7985 / L48): apt (Q1ICH9)
- Pseudomonas fluorescens (strain ATCC BAA-477 / NRRL B-23932 / Pf-5): apt (Q4KFF5)
- Pseudomonas fluorescens (strain Pf0-1): apt (Q3KFA3)
- Pseudomonas fluorescens (strain SBW25): apt (C3K148)
- Pseudomonas paraeruginosa (strain DSM 24068 / PA7) (Pseudomonas aeruginosa (strain PA7)): apt (A6V7V8)
- Pseudomonas putida (strain ATCC 47054 / DSM 6125 / CFBP 8728 / NCIMB 11950 / KT2440): apt (Q88F33)
- Pseudomonas putida (strain ATCC 700007 / DSM 6899 / JCM 31910 / BCRC 17059 / LMG 24140 / F1): apt (A5W0U8)
- Pseudomonas putida (strain GB-1): apt (B0KPW6)
- Pseudomonas putida (strain W619): apt (B1JBZ0)
- Pseudomonas savastanoi pv. phaseolicola (strain 1448A / Race 6) (Pseudomonas syringae pv. phaseolicola (strain 1448A / Race 6)): apt (Q48GH3)
- Pseudomonas syringae pv. syringae (strain B728a): apt (Q4ZQW4)
- Pseudomonas syringae pv. tomato (strain ATCC BAA-871 / DC3000): apt (Q884U6)
- Pseudothermotoga lettingae (strain ATCC BAA-301 / DSM 14385 / NBRC 107922 / TMO) (Thermotoga lettingae): apt (A8F7S9)
- Psychromonas ingrahamii (strain DSM 17664 / CCUG 51855 / 37): apt (A1SX04)
- Ralstonia nicotianae (strain ATCC BAA-1114 / GMI1000) (Ralstonia solanacearum): apt (Q8Y2B9)
- Rattus norvegicus (Rat): Aprt (P36972)
- Renibacterium salmoninarum (strain ATCC 33209 / DSM 20767 / JCM 11484 / NBRC 15589 / NCIMB 2235): apt (A9WQH7)
- Rhizobium etli (strain ATCC 51251 / DSM 11541 / JCM 21823 / NBRC 15573 / CFN 42): apt1 (Q2K5T4), apt2 (Q8KKS1)
- Rhizobium johnstonii (strain DSM 114642 / LMG 32736 / 3841) (Rhizobium leguminosarum bv. viciae): apt (Q1MDK6)
- Rhizobium leguminosarum bv. trifolii (strain WSM2304): apt (B5ZY62)
- Rhizobium meliloti (strain 1021) (Ensifer meliloti) (Sinorhizobium meliloti): apt (Q92N62)
- Rhodococcus jostii (strain RHA1): apt (Q0S1C1)
- Rhodococcus opacus (strain B4): apt (C1B4D6)
- Rhodopirellula baltica (strain DSM 10527 / NCIMB 13988 / SH1): apt (Q7UR74)
- Rhodopseudomonas palustris (strain ATCC BAA-98 / CGA009): apt (Q6N1B4)
- Rhodopseudomonas palustris (strain BisB18): apt (Q20Y76)
- Rhodopseudomonas palustris (strain BisB5): apt (Q130R0)
- Rhodopseudomonas palustris (strain HaA2): apt (Q2IS06)
- Rhodopseudomonas palustris (strain TIE-1): apt (B3QA01)
- Rhodospirillum centenum (strain ATCC 51521 / SW): apt (B6IT90)
- Rhodospirillum rubrum (strain ATCC 11170 / ATH 1.1.1 / DSM 467 / LMG 4362 / NCIMB 8255 / S1): apt (Q2RWT4)
- Rippkaea orientalis (strain PCC 8801 / RF-1) (Cyanothece sp. (strain PCC 8801)): apt (B7JVC2)
- Roseiflexus castenholzii (strain DSM 13941 / HLO8): apt (A7NG77)
- Roseiflexus sp. (strain RS-1): apt (A5URA4)
- Roseobacter denitrificans (strain ATCC 33942 / OCh 114) (Erythrobacter sp. (strain OCh 114)) (Roseobacter denitrificans): apt (Q167V0)
- Rubrobacter xylanophilus (strain DSM 9941 / JCM 11954 / NBRC 16129 / PRD-1): apt (Q1AW34)
- Ruegeria pomeroyi (strain ATCC 700808 / DSM 15171 / DSS-3) (Silicibacter pomeroyi): apt (Q5LNY7)
- Ruegeria sp. (strain TM1040) (Silicibacter sp.): apt (Q1GE59)
- Ruminiclostridium cellulolyticum (strain ATCC 35319 / DSM 5812 / JCM 6584 / H10) (Clostridium cellulolyticum): apt (B8I3F7)
- Saccharomyces cerevisiae (strain ATCC 204508 / S288c) (Baker's yeast): APT1 (P49435), APT2 (P36973)
- Saccharopolyspora erythraea (strain ATCC 11635 / DSM 40517 / JCM 4748 / NBRC 13426 / NCIMB 8594 / NRRL 2338): apt (A4FBB2)
- Salinispora arenicola (strain CNS-205): apt (A8LXX3)
- Salinispora tropica (strain ATCC BAA-916 / DSM 44818 / JCM 13857 / NBRC 105044 / CNB-440): apt (A4X5X7)
- Salmonella agona (strain SL483): apt (B5EXM5)
- Salmonella arizonae (strain ATCC BAA-731 / CDC346-86 / RSK2980): apt (A9MLY9)
- Salmonella choleraesuis (strain SC-B67): apt (Q57S81)
- Salmonella dublin (strain CT_02021853): apt (B5FKY7)
- Salmonella enteritidis PT4 (strain P125109): apt (B5QU72)
- Salmonella gallinarum (strain 287/91 / NCTC 13346): apt (B5R607)
- Salmonella heidelberg (strain SL476): apt (B4T9H6)
- Salmonella newport (strain SL254): apt (B4SWX6)
- Salmonella paratyphi A (strain AKU_12601): apt (B5BD49)
- Salmonella paratyphi A (strain ATCC 9150 / SARB42): apt (Q5PFK3)
- Salmonella paratyphi B (strain ATCC BAA-1250 / SPB7): apt (A9MW92)
- Salmonella paratyphi C (strain RKS4594): apt (C0Q807)
- Salmonella schwarzengrund (strain CVM19633): apt (B4TMG1)
- Salmonella typhi: apt (Q8Z8T4)
- Salmonella typhimurium (strain LT2 / SGSC1412 / ATCC 700720): apt (Q8ZRA2)
- Schizosaccharomyces pombe (strain 972 / ATCC 24843) (Fission yeast): apt1 (O42842)
- Serratia proteamaculans (strain 568): apt (A8GAU8)
- Shewanella amazonensis (strain ATCC BAA-1098 / SB2B): apt (A1S560)
- Shewanella baltica (strain OS155 / ATCC BAA-1091): apt (A3D5Q5)
- Shewanella baltica (strain OS185): apt (A6WPL2)
- Shewanella baltica (strain OS195): apt (A9L5S5)
- Shewanella baltica (strain OS223): apt (B8E700)
- Shewanella denitrificans (strain OS217 / ATCC BAA-1090 / DSM 15013): apt (Q12LL4)
- Shewanella frigidimarina (strain NCIMB 400): apt (Q080R2)
- Shewanella halifaxensis (strain HAW-EB4): apt (B0TNZ8)
- Shewanella loihica (strain ATCC BAA-1088 / PV-4): apt (A3QF54)
- Shewanella oneidensis (strain ATCC 700550 / JCM 31522 / CIP 106686 / LMG 19005 / NCIMB 14063 / MR-1): apt (Q8EFG1)
- Shewanella pealeana (strain ATCC 700345 / ANG-SQ1): apt (A8H2P5)
- Shewanella piezotolerans (strain WP3 / JCM 13877): apt (B8CMY5)
- Shewanella putrefaciens (strain CN-32 / ATCC BAA-453): apt (A4Y7U1)
- Shewanella sediminis (strain HAW-EB3): apt (A8FX87)
- Shewanella sp. (strain ANA-3): apt (A0KY07)
- Shewanella sp. (strain MR-4): apt (Q0HHZ1)
- Shewanella sp. (strain MR-7): apt (Q0HU91)
- Shewanella sp. (strain W3-18-1): apt (A1RIP7)
- Shewanella woodyi (strain ATCC 51908 / MS32): apt (B1KNJ9)
- Shigella boydii serotype 18 (strain CDC 3083-94 / BS512): apt (B2U4S2)
- Shigella boydii serotype 4 (strain Sb227): apt (Q325C7)
- Shigella dysenteriae serotype 1 (strain Sd197): apt (Q32J49)
- Shigella flexneri: apt (Q83M42)
- Shigella flexneri serotype 5b (strain 8401): apt (Q0T7B5)
- Shigella sonnei (strain Ss046): apt (Q3Z4T0)
- Shouchella clausii (strain KSM-K16) (Alkalihalobacillus clausii): apt (Q5WHQ1)
- Sinorhizobium medicae (strain WSM419) (Ensifer medicae): apt (A6UBS2)
- Sodalis glossinidius (strain morsitans): apt (Q2NV62)
- Solibacter usitatus (strain Ellin6076): apt (Q01QQ9)
- Solidesulfovibrio magneticus (strain ATCC 700980 / DSM 13731 / RS-1) (Desulfovibrio magneticus): apt (C4XU70)
- Sorangium cellulosum (strain So ce56) (Polyangium cellulosum (strain So ce56)): apt (A9GFF3)
- Sphingopyxis alaskensis (strain DSM 13593 / LMG 18877 / RB2256) (Sphingomonas alaskensis): apt (Q1GTG6)
- Staphylococcus aureus: apt (P68780)
- Staphylococcus aureus (strain COL): apt (Q5HFC8)
- Staphylococcus aureus (strain JH1): apt (A6U2A3)
- Staphylococcus aureus (strain JH9): apt (A5ITF9)
- Staphylococcus aureus (strain MRSA252): apt (Q6GG69)
- Staphylococcus aureus (strain MSSA476): apt (Q6G8T4)
- Staphylococcus aureus (strain MW2): apt (P68781)
- Staphylococcus aureus (strain Mu3 / ATCC 700698): apt (A7X350)
- Staphylococcus aureus (strain Mu50 / ATCC 700699): apt (P68778)
- Staphylococcus aureus (strain N315): apt (P68779)
- Staphylococcus aureus (strain NCTC 8325 / PS 47): apt (Q2FXU0)
- Staphylococcus aureus (strain Newman): apt (A6QHH7)
- Staphylococcus aureus (strain USA300 / TCH1516): apt (A8Z2G2)
- Staphylococcus aureus (strain USA300): apt (Q2FG92)
- Staphylococcus aureus (strain bovine RF122 / ET3-1): apt (Q2YT95)
- Staphylococcus carnosus (strain TM300): apt (B9DNG3)
- Staphylococcus epidermidis (strain ATCC 12228 / FDA PCI 1200): apt (Q8CS95)
- Staphylococcus epidermidis (strain ATCC 35984 / DSM 28319 / BCRC 17069 / CCUG 31568 / BM 3577 / RP62A): apt (Q5HNR6)
- Staphylococcus haemolyticus (strain JCSC1435): apt (Q4L6Y0)
- Staphylococcus saprophyticus subsp. saprophyticus (strain ATCC 15305 / DSM 20229 / NCIMB 8711 / NCTC 7292 / S-41): apt (Q49Y73)
- Stochomys longicaudatus (Target rat): APRT (P47958)
- Streptococcus agalactiae serotype III (strain NEM316): apt (Q8E4W5)
- Streptococcus agalactiae serotype Ia (strain ATCC 27591 / A909 / CDC SS700): apt (Q3K0P8)
- Streptococcus agalactiae serotype V (strain ATCC BAA-611 / 2603 V/R): apt (Q8DZA4)
- Streptococcus equi subsp. equi (strain 4047): apt (C0MAM5)
- Streptococcus equi subsp. zooepidemicus (strain H70): apt (C0MDK3)
- Streptococcus equi subsp. zooepidemicus (strain MGCS10565): apt (B4U3L7)
- Streptococcus gordonii (strain Challis / ATCC 35105 / BCRC 15272 / CH1 / DL1 / V288): apt (A8AWY0)
- Streptococcus mutans serotype c (strain ATCC 700610 / UA159): apt (Q8DT95)
- Streptococcus pneumoniae (strain 70585): apt (C1C8G8)
- Streptococcus pneumoniae (strain ATCC 700669 / Spain 23F-1): apt (B8ZLT9)
- Streptococcus pneumoniae (strain ATCC BAA-255 / R6): apt (P63545)
- Streptococcus pneumoniae (strain Hungary19A-6): apt (B1ICZ7)
- Streptococcus pneumoniae (strain P1031): apt (C1CLS6)
- Streptococcus pneumoniae (strain Taiwan19F-14): apt (C1CSJ8)
- Streptococcus pneumoniae serotype 19F (strain G54): apt (B5E6M0)
- Streptococcus pneumoniae serotype 2 (strain D39 / NCTC 7466): apt (Q04JH1)
- Streptococcus pneumoniae serotype 4 (strain ATCC BAA-334 / TIGR4): apt (P63544)
- Streptococcus pyogenes serotype M1: apt (P63546)
- Streptococcus pyogenes serotype M12 (strain MGAS2096): apt (Q1JC56)
- Streptococcus pyogenes serotype M12 (strain MGAS9429): apt (Q1JM38)
- Streptococcus pyogenes serotype M18 (strain MGAS8232): apt (P63548)
- Streptococcus pyogenes serotype M2 (strain MGAS10270): apt (Q1JH84)
- Streptococcus pyogenes serotype M28 (strain MGAS6180): apt (Q48TY5)
- Streptococcus pyogenes serotype M3 (strain ATCC BAA-595 / MGAS315): apt (P0CZ62)
- Streptococcus pyogenes serotype M3 (strain SSI-1): apt (P0CZ63)
- Streptococcus pyogenes serotype M4 (strain MGAS10750): apt (Q1J702)
- Streptococcus pyogenes serotype M49 (strain NZ131): apt (B5XL39)
- Streptococcus pyogenes serotype M5 (strain Manfredo): apt (A2REX9)
- Streptococcus pyogenes serotype M6 (strain ATCC BAA-946 / MGAS10394): apt (Q5XCH4)
- Streptococcus sanguinis (strain SK36): apt (A3CNR3)
- Streptococcus suis (strain 05ZYH33): apt (A4VVY4)
- Streptococcus suis (strain 98HAH33): apt (A4W292)
- Streptococcus thermophilus (strain ATCC BAA-250 / LMG 18311): apt (Q5M3Y6)
- Streptococcus thermophilus (strain ATCC BAA-491 / LMD-9): apt (Q03K92)
- Streptococcus thermophilus (strain CNRZ 1066): apt (Q5LZD4)
- Streptococcus uberis (strain ATCC BAA-854 / 0140J): apt (B9DUP2)
- Streptomyces avermitilis (strain ATCC 31267 / DSM 46492 / JCM 5070 / NBRC 14893 / NCIMB 12804 / NRRL 8165 / MA-4680): apt (Q827T5)
- Streptomyces clavuligerus: apt (Q93AJ8)
- Streptomyces coelicolor (strain ATCC BAA-471 / A3(2) / M145): apt (P52561)
- Streptomyces galbus: apt (Q8KLQ0)
- Stutzerimonas stutzeri (Pseudomonas stutzeri): apt (P47202)
- Stutzerimonas stutzeri (strain A1501) (Pseudomonas stutzeri): apt (A4VKK1)
- Sulfurimonas denitrificans (strain ATCC 33889 / DSM 1251) (Thiomicrospira denitrificans (strain ATCC 33889 / DSM 1251)): apt (Q30RI5)
- Sulfurovum sp. (strain NBC37-1): apt (A6Q809)
- Symbiobacterium thermophilum (strain DSM 24528 / JCM 14929 / IAM 14863 / T): apt (Q67LM3)
- Synechococcus sp. (strain ATCC 27144 / PCC 6301 / SAUG 1402/1) (Anacystis nidulans): apt (Q5N1I0)
- Synechococcus sp. (strain CC9311): apt (Q0IAT7)
- Synechococcus sp. (strain CC9605): apt (Q3AIK3)
- Synechococcus sp. (strain CC9902): apt (Q3AYP0)
- Synechococcus sp. (strain JA-2-3B'a(2-13)) (Cyanobacteria bacterium Yellowstone B-Prime): apt (Q2JI33)
- Synechococcus sp. (strain JA-3-3Ab) (Cyanobacteria bacterium Yellowstone A-Prime): apt (Q2JT47)
- Synechococcus sp. (strain RCC307): apt (A5GSL0)
- Synechococcus sp. (strain WH7803): apt (A5GLQ5)
- Synechocystis sp. (strain ATCC 27184 / PCC 6803 / Kazusa): apt (P73935)
- Syntrophotalea carbinolica (strain DSM 2380 / NBRC 103641 / GraBd1) (Pelobacter carbinolicus): apt (Q3A4N0)
- Thermoanaerobacter pseudethanolicus (strain ATCC 33223 / 39E) (Clostridium thermohydrosulfuricum): apt (B0K969)
- Thermoanaerobacter sp. (strain X514): apt (B0K0N0)
- Thermobifida fusca (strain YX): apt (Q47N45)
- Thermosipho africanus (strain TCF52B): apt (B7IEY2)
- Thermosipho melanesiensis (strain DSM 12029 / CIP 104789 / BI429): apt (A6LP26)
- Thermosynechococcus vestitus (strain NIES-2133 / IAM M-273 / BP-1): apt (Q8DGH9)
- Thermotoga maritima (strain ATCC 43589 / DSM 3109 / JCM 10099 / NBRC 100826 / MSB8): apt (Q9X1A4)
- Thermotoga neapolitana (strain ATCC 49049 / DSM 4359 / NBRC 107923 / NS-E): apt (B9K8V0)
- Thermotoga petrophila (strain ATCC BAA-488 / DSM 13995 / JCM 10881 / RKU-1): apt (A5IMI9)
- Thermotoga sp. (strain RQ2): apt (B1LBU1)
- Tolumonas auensis (strain DSM 9187 / NBRC 110442 / TA 4): apt (C4L8U7)
- Treponema denticola (strain ATCC 35405 / DSM 14222 / CIP 103919 / JCM 8153 / KCTC 15104): apt (Q73M27)
- Treponema pallidum (strain DSM 117211 / Nichols): apt (O84001)
- Treponema pallidum subsp. pallidum (strain SS14): apt (B2S4S6)
- Trichlorobacter lovleyi (strain ATCC BAA-1151 / DSM 17278 / SZ) (Geobacter lovleyi): apt (B3E683)
- Trichodesmium erythraeum (strain IMS101): apt (Q119D0)
- Trichormus variabilis (strain ATCC 29413 / PCC 7937) (Anabaena variabilis): apt (Q3MAA1)
- Triticum aestivum (Wheat): APT1 (Q43199)
- Ureaplasma parvum serovar 3 (strain ATCC 27815 / 27 / NCTC 11736): apt (B1AJC8)
- Ureaplasma parvum serovar 3 (strain ATCC 700970): apt (Q9PQ02)
- Vibrio atlanticus (strain LGP32) (Vibrio splendidus (strain Mel32)): apt (B7VL95)
- Vibrio campbellii (strain ATCC BAA-1116): apt (A7MUE7)
- Vibrio cholerae serotype O1 (strain ATCC 39315 / El Tor Inaba N16961): apt (Q9KT52)
- Vibrio cholerae serotype O1 (strain ATCC 39541 / Classical Ogawa 395 / O395): apt (A5F2N2)
- Vibrio cholerae serotype O1 (strain M66-2): apt (C3LTV0)
- Vibrio parahaemolyticus serotype O3:K6 (strain RIMD 2210633): apt (Q87MQ1)
- Vibrio vulnificus (strain CMCP6): apt (Q8DB25)
- Vibrio vulnificus (strain YJ016): apt (Q7MIV1)
- Wolinella succinogenes (strain ATCC 29543 / DSM 1740 / CCUG 13145 / JCM 31913 / LMG 7466 / NCTC 11488 / FDC 602W) (Vibrio succinogenes): apt (Q7M8W8)
- Xanthomonas campestris pv. campestris (strain 8004): apt (Q4UVM8)
- Xanthomonas campestris pv. campestris (strain ATCC 33913 / DSM 3586 / NCPPB 528 / LMG 568 / P 25): apt (Q8P8F9)
- Xanthomonas campestris pv. campestris (strain B100): apt (B0RS13)
- Xanthomonas citri pv. citri (strain 306): apt (Q8PJY6)
- Xanthomonas euvesicatoria pv. vesicatoria (strain 85-10) (Xanthomonas campestris pv. vesicatoria): apt (Q3BSE4)
- Xanthomonas oryzae pv. oryzae (strain KACC10331 / KXO85): apt (Q5GZA0)
- Xanthomonas oryzae pv. oryzae (strain MAFF 311018): apt (Q2P2B0)
- Xanthomonas oryzae pv. oryzae (strain PXO99A): apt (B2SHR3)
- Yarrowia lipolytica (strain CLIB 122 / E 150) (Yeast) (Candida lipolytica): APT1 (Q6CA53)
- Yersinia enterocolitica serotype O:8 / biotype 1B (strain NCTC 13174 / 8081): apt (A1JNC2)
- Yersinia pestis: apt (Q8ZC94)
- Yersinia pestis (strain Pestoides F): apt (A4TPB0)
- Yersinia pestis bv. Antiqua (strain Angola): apt (A9R0Q1)
- Yersinia pestis bv. Antiqua (strain Antiqua): apt (Q1C4P3)
- Yersinia pestis bv. Antiqua (strain Nepal516): apt (Q1CL33)
- Yersinia pseudotuberculosis serotype I (strain IP32953): apt (Q66DQ2)
- Yersinia pseudotuberculosis serotype IB (strain PB1/+): apt (B2K6Z1)
- Yersinia pseudotuberculosis serotype O:1b (strain IP 31758): apt (A7FL92)
- Yersinia pseudotuberculosis serotype O:3 (strain YPIII): apt (B1JHN6)
